glycidol
Mus musculus, Comparative Toxicogenomics Database, MeSH C004312

Glycidol results in increased expression of mRNA:
- Cbr3, Ccl28, Gsta4, Havcr1, Krt19, Nupr1, Psca, S100a6, Sprr1a, Ugt1a10 (PMID 33187795)
- Arid3a, Mapk10, Pld3, Tcfl5, Tph1, Trp63, Trpv2 (PMID 15612046)

Glycidol results in decreased expression of mRNA:
- Cd83, Cyp4a12a, Hcst, Hrg, Hsd3b1, Slc22a7, Slco1a1, Star, Ubd, Uts2 (PMID 33187795)
- Ecm1, Lef1, Ppp1r1c, St7l (PMID 15612046)

Glycidol results in increased expression of protein:
- Havcr1 (PMID 33187795)
- Nherf1 (PMID 22434383)

Interactions in context:
- [alpha-Chlorohydrin co-treated with glycidol] results in decreased expression of ACSM3 mRNA (PMID 33187795)
- [alpha-Chlorohydrin co-treated with glycidol] results in increased expression of CLU mRNA (PMID 33187795)
- [alpha-Chlorohydrin co-treated with glycidol] results in decreased expression of COL27A1 mRNA (PMID 33187795)
- [alpha-Chlorohydrin co-treated with glycidol] results in increased expression of CRYAB mRNA (PMID 33187795)
- [alpha-Chlorohydrin co-treated with glycidol] results in decreased expression of CYP4B1 mRNA (PMID 33187795)
- [alpha-Chlorohydrin co-treated with glycidol] results in increased expression of DEPP1 mRNA (PMID 33187795)
- [alpha-Chlorohydrin co-treated with glycidol] results in decreased expression of DNASE1 mRNA (PMID 33187795)
- [alpha-Chlorohydrin co-treated with glycidol] results in decreased expression of EGF mRNA (PMID 33187795)
- [alpha-Chlorohydrin co-treated with glycidol] results in decreased expression of GAMT mRNA (PMID 33187795)
- [alpha-Chlorohydrin co-treated with glycidol] results in increased expression of GSTA4 mRNA (PMID 33187795)
- alpha-Chlorohydrin promotes the reaction [glycidol results in increased expression of HAVCR1 protein] (PMID 33187795)
- glycidol promotes the reaction [alpha-Chlorohydrin results in increased expression of HAVCR1 protein] (PMID 33187795)
- [alpha-Chlorohydrin co-treated with glycidol] results in increased expression of IGFBP1 mRNA (PMID 33187795)
- [alpha-Chlorohydrin co-treated with glycidol] results in decreased expression of KAP mRNA (PMID 33187795)
- [alpha-Chlorohydrin co-treated with glycidol] results in increased expression of LCN2 mRNA (PMID 33187795)
- [alpha-Chlorohydrin co-treated with glycidol] results in decreased expression of MEP1B mRNA (PMID 33187795)
- [alpha-Chlorohydrin co-treated with glycidol] results in increased expression of MGP mRNA (PMID 33187795)
- [alpha-Chlorohydrin co-treated with glycidol] results in decreased expression of NAPSA mRNA (PMID 33187795)
- [alpha-Chlorohydrin co-treated with glycidol] results in increased expression of S100A6 mRNA (PMID 33187795)
- [alpha-Chlorohydrin co-treated with glycidol] results in increased expression of SPP1 mRNA (PMID 33187795)
- [alpha-Chlorohydrin co-treated with glycidol] results in decreased expression of THRSP mRNA (PMID 33187795)
- [alpha-Chlorohydrin co-treated with glycidol] results in increased expression of WFDC2 mRNA (PMID 33187795)

Effects on cell and tissue processes:
- [glycidol co-treated with alpha-Chlorohydrin] results in increased cell death, in Spermatogonia (PMID 33187795)
- [glycidol co-treated with alpha-Chlorohydrin] results in increased cell death, in Seminiferous Tubules (PMID 33187795)
- glycidol results in increased cell death, in Spermatogonia (PMID 33187795)
- glycidol results in increased cell death, in Seminiferous Tubules (PMID 33187795)
- [glycidol co-treated with alpha-Chlorohydrin] results in increased connective tissue replacement involved in inflammatory response wound healing, in Kidney (PMID 33187795)
- [glycidol co-treated with alpha-Chlorohydrin] results in increased drinking behavior (PMID 33187795)
- [glycidol co-treated with alpha-Chlorohydrin] results in decreased eating behavior (PMID 33187795)
- alpha-Chlorohydrin promotes the reaction [glycidol results in increased inflammatory response], in Kidney (PMID 33187795)
- [glycidol co-treated with alpha-Chlorohydrin] results in increased inflammatory response, in Lung (PMID 33187795)
- [glycidol co-treated with alpha-Chlorohydrin] results in increased inflammatory response, in Heart (PMID 33187795)
- glycidol promotes the reaction [alpha-Chlorohydrin results in increased inflammatory response], in Kidney (PMID 33187795)
- glycidol results in increased inflammatory response, in Lung (PMID 33187795)
- glycidol results in increased inflammatory response, in Heart (PMID 33187795)
- glycidol results in increased inflammatory response, in Kidney (PMID 33187795)
- [glycidol co-treated with alpha-Chlorohydrin] results in increased locomotion involved in locomotory behavior (PMID 33187795)
- alpha-Chlorohydrin promotes the reaction [glycidol results in increased necrotic cell death], in Kidney (PMID 33187795)
- glycidol promotes the reaction [alpha-Chlorohydrin results in increased necrotic cell death], in Kidney (PMID 33187795)
- glycidol results in increased necrotic cell death, in Kidney (PMID 33187795)
- [glycidol co-treated with alpha-Chlorohydrin] results in increased pilomotor reflex, in Penis (PMID 33187795)
- [glycidol co-treated with alpha-Chlorohydrin] results in increased respiratory system process (PMID 33187795)
- [alpha-Chlorohydrin co-treated with glycidol] affects urate metabolic process, in Serum (PMID 33187795)
- [[alpha-Chlorohydrin co-treated with glycidol] affects urate metabolic process] which results in increased abundance of Uric Acid, in Serum (PMID 33187795)
- glycidol affects urate metabolic process, in Serum (PMID 33187795)
- [glycidol affects urate metabolic process] which results in increased abundance of Uric Acid, in Serum (PMID 33187795)
